RIPK1
Type: protein
Organism: Homo sapiens
Identifier: Q13546
Protein name: Receptor-interacting serine/threonine-protein kinase 1

Targets:
- RIPK1 up-regulates Necrosis (phenotype) (indirect). PMID 14965271
- RIPK1 up-regulates TNFRSF10A (indirect). PMID 18545270
- RIPK1 up-regulates the activity of CASP8 by binding. PMID 12887920, PMID 21525013
- RIPK1 up-regulates the activity of FAS by binding. PMID 18545270
- RIPK1 up-regulates the activity of IKBKG by binding; target in IKK-complex. PMID 16603398
- RIPK1 up-regulates the activity of IKK-complex (complex) by binding. PMID 10795740
- RIPK1 up-regulates the activity of MAP3K7 by binding. PMID 21133840
- RIPK1 up-regulates the activity of TAB2 by binding. PMID 15327770, PMID 16603398
- RIPK1 up-regulates the activity of TAB3 by binding. PMID 19927120
- RIPK1 up-regulates the activity of TRAF6 by binding. PMID 20404851
- RIPK1 up-regulates the activity of DAB2IP by phosphorylation at Ser728. PMID 27858941, PMID 17389591
- RIPK1 up-regulates the activity of DNM1L by phosphorylation at Ser616. PMID 34654937
- RIPK1 up-regulates the activity of MAP3K1 by phosphorylation at Ser970. PMID 11369754
- RIPK1 up-regulates MAP3K1 by phosphorylation. PMID 11369754
- RIPK1 up-regulates the activity of MPRIP by phosphorylation. PMID 24653026
- RIPK1 up-regulates the activity of RIPK1 by phosphorylation at Ser161, Ser20, Ser14, Ser15, Ser166. PMID 18408713
- RIPK1 up-regulates the activity of RIPK3 by phosphorylation. PMID 26694384
- RIPK1 up-regulates the activity of TBK1 by phosphorylation. PMID 36198273